Reaction: H+ + Li+ <-> H+ + Li+ (SABIO-RK)

Escherichia coli: enzyme, nhaA (P13738). Source: Functional expression in Escherichia coli of low-affinity and high-affinity Na(+)(Li(+))/H(+) antiporters of Synechocystis (PMID 11157951).
  Li+ + H+ => H+ + Li+; recombinant; concentration(unknown compound) 0.01 mg/ml, Km(Li+) 0.0003 M, concentration(Li+) 0 to 0.005 M, Vmax 0.7 katal/(s g
Halobacillus andaensis: enzyme, A0A1W5X0D5. Source: A UPF0118 family protein with uncharacterized function from the moderate halophile Halobacillus andaensis represents a novel class of Na+(Li+)/H+ antiporter (PMID 28374790).
  H+ + Li+ => Li+ + H+; rate law Michaelis-Menten; recombinant; Km(Li+) 0.0015 ± 0.0002 M, concentration(Li+) 0 to 0.015 M, concentration(unknown compound) 0.04 mg/ml
Synechocystis sp.: enzyme, nhaS1 (P73863). Source: Functional expression in Escherichia coli of low-affinity and high-affinity Na(+)(Li(+))/H(+) antiporters of Synechocystis (PMID 11157951).
  H+ + Li+ => H+ + Li+; recombinant; concentration(unknown compound) 0.01 mg/ml, Vmax 0.6667 katal/(s g, Km(Li+) 0.0025 M, concentration(Li+) 0 to 0.005 M
Synechocystis sp.: enzyme, nhaS3 (Q55190). Source: Functional expression in Escherichia coli of low-affinity and high-affinity Na(+)(Li(+))/H(+) antiporters of Synechocystis (PMID 11157951).
  H+ + Li+ => Li+ + H+; recombinant; Km(Li+) 1e-05 M, Vmax 0.08334 katal/(s g, concentration(Li+) 0 to 0.005 M, concentration(unknown compound) 0.01 mg/ml